RebG, N-glycosyltransferase (MITE MITE0000451; uniprot Q8KHE4, genpept BAC10673.1)

Organism: Lechevalieria aerocolonigenes
Cluster: rebeccamycin (MIBiG BGC0000821)
RebG is the rebeccamycin indolocarbazole N-glycosyltransferase. It catalyzes N-glycosylation of the rebeccamycin aglycone, dichloroarcyriaflavin A, to form 4′-demethylrebeccamycin 

Reaction 1: glycosylation. N-glycosylation of dichloroarcyriaflavin A to 4′-demethylrebeccamycin.
  O=C1NC(=O)c2c1c1c3cccc(Cl)c3[nH]c1c1[nH]c3c(Cl)cccc3c21 => O=C1NC(=O)c2c1c1c3cccc(Cl)c3[nH]c1c1c2c2cccc(Cl)c2n1[C@@H]1O[C@H](CO)[C@@H](O)[C@H](O)[C@H]1O (N-glycosylation of dichloroarcyriaflavin A to 4′-demethylrebeccamycin.) [intermediate]
  reaction SMARTS: [#8:1]=[#6:2]1-[#6:7]2:[#6:8]3:[#6:17](:[#6:18]4:[#6:27](:[#6:6]:2-[#6:4](=[#8:5])-[#7:3]-1):[#6:26]1:[#6:20](:[#6:21](:[#6:23]:[#6:24]:[#6:25]:1)-[Cl:22]):[#7:19]:4):[#7:16]:[#6:15]1:[#6:9]:3:[#6:10]:[#6:11]:[#6:12]:[#6:13]:1-[Cl:14]>>[#8:1]=[#6:2]1-[#6:7]2:[#6:8]3:[#6:17](:[#6:18]4:[#6:27](:[#6:6]:2-[#6:4](=[#8:5])-[#7:3]-1):[#6:26]1:[#6:20](:[#6:21](:[#6:23]:[#6:24]:[#6:25]:1)-[Cl:22]):[#7:19]:4):[#7:16](/[#6@@]1-[#8]-[#6@](/[#6]-[#8])-[#6@@](\[#8])-[#6@](/[#8])-[#6@]-1\[#8]):[#6:15]1:[#6:9]:3:[#6:10]:[#6:11]:[#6:12]:[#6:13]:1-[Cl:14]
  Rhea 27397, EC 4.3.3.5
  evidence: Heterologous expression, Inference from genomic data and chemical structure, Knock-out studies; doi:10.1271/bbb.67.127, doi:10.1002/cbic.200500504, doi:10.1016/S1074-5521(02)00126-6

References: doi:10.1002/cbic.200500504, doi:10.1271/bbb.67.127